Glycine biosynthesis in Rickettsia canadensis (strain McKiel)

Class: Amino-acid biosynthesis

Sub-pathway: glycine from L-serine
Step 1 of 1: Serine hydroxymethyltransferase, gene glyA (A1E_04775), UniProt A8EZU3, EC 2.1.2.1
  (6R)-5,10-methylene-5,6,7,8-tetrahydrofolate + glycine + H2O = (6S)-5,6,7,8-tetrahydrofolate + L-serine [RHEA:15481]
  Cofactors: pyridoxal 5'-phosphate
  Location: Cytoplasm
  Function: Catalyzes the reversible interconversion of serine and glycine with tetrahydrofolate (THF) serving as the one-carbon carrier. This reaction serves as the major source of one-carbon groups required for the biosynthesis of purines, thymidylate, methionine, and other important biomolecules. Also exhibits THF-independent aldolase activity toward beta-hydroxyamino acids, producing glycine and aldehydes, via a retro-aldol mechanism.
  Evidence for the pathway: by sequence model
